CEP57L1 (centrosomal protein 57kDa-like 1)
Signalling relations curated in SPIKE. Organism: Homo sapiens.

- Interacts with: DISC1 (Y2H) [PMID 17043677, 17145710]